Schematic illustration of the current concepts of mechanism by which adjudin perturbs apical ES function in the seminiferous epithelium to induce germ cell loss from the seminiferous epithelium
Adjudin, a potential male contraceptive, exerts its effects locally in the seminiferous epithelium of mammalian testes. Ka-Wai Mok, et al. Reproduction. ;141(5):571-580. PMC4381908, F2

A schematic illustration of the current concepts of mechanism by which adjudin perturbs apical ES function in the seminiferous epithelium to induce germ cell loss from the seminiferous epithelium. During spermatogenesis, such as in the seminiferous epithelium of a stage VII tubule (left panel), the expression of EPS8 is high at the apical ES for the maintenance of F-actin organization via its actin bundling activity to stabilize that apical ES. The integrity of the apical ES in this stage VII tubule is also maintained via an elevated expression of p-FAK-Tyr397, perhaps being used to maintain the proper phosphorylation status of the constituent proteins at the apical ES (), as well as to recruit additional adaptors (e.g. p130 Cas, vinculin) to the site to reinforce cell adhesion (). As spermatogenesis proceeds (lower panel), ARP3, whose expression is also high at the apical ES in stage VII (), causes ‘debundling’ of actin filaments by promoting actin branching. At the same time, endocytosis facilitates recycling of apical ES proteins for the assembly of ‘new’ apical ES that arises via spermiogenesis such as newly formed step 8 spermatids (). At stage VIII of the seminiferous epithelial cycle when spermiation occurs, the apical ES is destabilized as the result of ‘debundling’ of actin filament due to the down-regulation of EPS8 with concomitant actin branching promoted by ARP3 (, ). On the other hand, new apical ES is being assembled for developing step 8–9 spermatids, such as via protein transcytosis and/or de novo synthesis of ‘new’ apical ES proteins. When rats are treated with adjudin (right panel), the above-described events, which only take place for step 18–19 spermatids during stage VII–VIII tubule, are ‘triggered’ to occur ‘prematurely’ at the apical ES in other stages of tubules with step 8–19 spermatids. Therefore, spermiation takes place ‘prematurely’ in developing spermatids in other staged tubules besides stage VIII. In addition, p-FAK-Tyr397 is highly expressed at the apical ES for the induction of the integrin/FAK/PI3-kinase/p130Cas/MAP kinase signaling pathway () to further destabilize apical ES to cause ‘premature’ spermiation in spermatids from steps 8 to 19.
